Organism: Clostridium beijerincki NCIMB 8052
Source: RegPrecise 3
Regulator type: RNA regulatory element
Size: 1 genes in 1 operons
Method: comparative genomics reconstruction; positions are relative to the first gene's start codon

Regulated operons:
- proS. Element: GTAAAACGTTGATGA... at -326 (score 80.8). Genes: proS (Cbei_0130): Prolyl-tRNA synthetase (EC 6.1.1.15) ## Bacterial type.

Regulon: T-box(Pro) regulon
Biological process: Amino acid metabolism
Effector: Pro-tRNA
Regulator family: RF00230
Regulog: T-box(Pro) - Clostridiaceae
